BCL10 (B-cell CLL/lymphoma 10)
Signalling relations curated in SPIKE. Organism: Homo sapiens.

- Member of: CBM (complex)
- Upstream: RIPK2 activates (+) BCL10 by phosphorylation [Ruefli-Brasse 2004, PMID 14638696] [Zhou 2000, PMID 10825200] [Zhou 2004, PMID 14695475]
- Downstream: BCL10 activates (+) IKK, acting on IKBKG [Zhou 2004, PMID 14695475]
- Downstream: BCL10 activates (+) IKBKG [Zhou 2004, PMID 14695475]
- Interacts with: TRAF2 (IP) [PMID 16713569]; BCL3 (Y2H) [PMID 16280327, 17145710]; PTK2B (IP) [PMID 16280327]; CARD19 [PMID 15637807]; AKT1 (Y2H) [PMID 17145710]; H2BC5 (Y2H) [PMID 17145710]; CARD11 [PMID 15699074, 19118383]; PRKCQ (IP) [PMID 14673152, 17363905, 21487479]; H2BC4 (IP) [PMID 17353931]; IKBKG (IP) [PMID 17363905]; KRT33B (Y2H) [PMID 17145710, 17353931]; RIPK2 [PMID 14638696]